Possible Homo sapiens genes, matched automatically to the figure's text: DHCR7, CYP2R1, CYP3A4, CYP24A1

Caption: Vitamin D metabolism pathway. Vitamin D active form is produced in a multi-step process, including the ultraviolet B (UVB) rays’ irradiation of a cutaneous precursor [7-dehydro-cholesterol (7-DHC)], and two hydroxylation steps. In addition to the synthesis of Vitamin D, 7-DHC can be oriented toward the production of cholesterol by Kandutsch–Russell biochemical pathway.
Paper: Serum Vitamin D as a Biomarker in Autoimmune, Psychiatric and Neurodegenerative Diseases. Giulia Bivona, et al. Diagnostics (Basel). 2022 Jan;12(1):130. PMC8774449, F1
Pathway figure: Serum Vitamin D as a Biomarker in Autoimmune, Psychiatric and Neurodegenerative Diseases
